Porin ompL (ompL, b3875, UniProt P76773)

Organism: Escherichia coli K-12 MG1655
Location: Cell outer membrane
General function: Involved in porin activity
Specific function: Outer membrane channel protein that allows an efficient diffusion of low-molecular-weight solutes such as small sugars and tetraglycine. However, the specific substrate recognized by the ompL channel is unknown

References
PMID 9278503, PMID 11080145, PMID 16738553, PMID 8346018, PMID 12660153